Left side:
- chenodeoxycholate: CHEBI:36234; formula C24H39O4, charge -1; SMILES C[C@H](CCC(=O)[O-])[C@H]1CC[C@H]2[C@@H]3[C@H](O)C[C@@H]4C[C@H](O)CC[C@]4(C)[C@H]3CC[C@]12C
- NADP(+) [NADP(3−)]: CHEBI:58349; formula C21H25N7O17P3, charge -3; SMILES NC(=O)c1ccc[n+]([C@@H]2O[C@H](COP(=O)([O-])OP(=O)([O-])OC[C@H]3O[C@@H](n4cnc5c(N)ncnc54)[C@H](OP(=O)([O-])[O-])[C@@H]3O)[C@@H](O)[C@H]2O)c1
Right side:
- 3-oxochenodeoxycholate [7α-hydroxy-3-oxo-5β-cholan-24-oate]: CHEBI:87731; formula C24H37O4, charge -1; SMILES C[C@H](CCC(=O)[O-])[C@H]1CC[C@H]2[C@@H]3[C@H](O)C[C@@H]4CC(=O)CC[C@]4(C)[C@H]3CC[C@]12C
- NADPH [NADPH(4−)]: CHEBI:57783; formula C21H26N7O17P3, charge -4; SMILES NC(=O)C1=CN([C@@H]2O[C@H](COP(=O)([O-])OP(=O)([O-])OC[C@H]3O[C@@H](n4cnc5c(N)ncnc54)[C@H](OP(=O)([O-])[O-])[C@@H]3O)[C@@H](O)[C@H]2O)C=CC1
- H(+) [hydron]: CHEBI:15378; formula H, charge 1; SMILES [H+]
Reaction SMILES (left to right): [H][C@@]12C[C@H](O)CC[C@]1(C)[C@@]1([H])CC[C@@]3(C)[C@@]([H])(CC[C@]3([H])[C@H](C)CCC(=O)[O-])[C@]1([H])[C@H](O)C2.NC(=O)C1=CC=C[N+]([C@@H]2O[C@H](COP(=O)([O-])OP(=O)([O-])OC[C@H]3O[C@@H](N4C=NC5=C4N=CN=C5N)[C@H](OP(=O)([O-])[O-])[C@@H]3O)[C@@H](O)[C@H]2O)=C1>>[H][C@@]12CC(=O)CC[C@]1(C)[C@@]1([H])CC[C@@]3(C)[C@@]([H])(CC[C@]3([H])[C@H](C)CCC(=O)[O-])[C@]1([H])[C@H](O)C2.NC(=O)C1=CN([C@@H]2O[C@H](COP(=O)([O-])OP(=O)([O-])OC[C@H]3O[C@@H](N4C=NC5=C4N=CN=C5N)[C@H](OP(=O)([O-])[O-])[C@@H]3O)[C@@H](O)[C@H]2O)C=CC1.[H+]
Status: approved, chemically balanced.

Enzymes curated in Swiss-Prot (1 proteins, 1 organisms):
- Mediterraneibacter gnavus (strain ATCC 29149 / DSM 114966 / JCM 6515 / VPI C7-9) (Ruminococcus gnavus): baiA, 3alpha-hydroxysteroid dehydrogenase (A7B3K3; physiological direction left-to-right; experimental; PMID:26192599)

Literature: PMID:26192599

These participants make up RHEA:47504: chenodeoxycholate + NADP(+) = 3-oxochenodeoxycholate + NADPH + H(+)
